Equation: polyneuridine aldehyde + H2O = 16-epivellosimine + methanol + CO2
Left side:
- polyneuridine aldehyde: CHEBI:16829; formula C21H22N2O3, charge 0; SMILES C/C=C1/CN2[C@H]3Cc4c([nH]c5ccccc45)[C@@H]2C[C@H]1[C@@]3(C=O)C(=O)OC
- H2O [water]: CHEBI:15377; formula H2O, charge 0; SMILES O
Right side:
- 16-epivellosimine: CHEBI:16425; formula C19H20N2O, charge 0; SMILES C/C=C1/CN2[C@H]3C[C@@H]1[C@H](C=O)[C@@H]2Cc1c3[nH]c2ccccc12
- methanol: CHEBI:17790; formula CH4O, charge 0; SMILES CO
- CO2 [carbon dioxide]: CHEBI:16526; formula CO2, charge 0; SMILES O=C=O
Reaction SMILES (left to right): [H]/C(C)=C1\CN2[C@@]3([H])C[C@@]1([H])[C@@](C=O)(C(=O)OC)[C@]2([H])CC1=C3NC2=CC=CC=C21.[H]O[H]>>[H]C(=O)[C@]1([H])[C@@H]2CC3=C(NC4=C3C=CC=C4)[C@]3([H])C[C@H]1/C(=C\C)CN23.CO.O=C=O
Status: approved, chemically balanced.

Enzymes curated in Swiss-Prot (1 proteins, 1 organisms):
- Rauvolfia serpentina (Serpentine wood) (Ophioxylon serpentinum): PNAE (Q9SE93; physiological direction left-to-right; experimental; PMID:10691977, PMID:12071952)

Literature: PMID:12071952, PMID:19496101, PMID:10691977

Enzyme classification: EC 3.1.1.78, polyneuridine-aldehyde esterase
Gene Ontology function: GO:0050529 polyneuridine-aldehyde esterase activity
Cross-references: MetaCyc 3.1.1.78-RXN; KEGG R05825
Rhea entry RHEA:17501.
